A KEGG ortholog group

Reactions catalysed:
Vinylacetyl-CoA <=> Crotonoyl-CoA (R03031)
4-Hydroxybutyryl-CoA <=> Crotonoyl-CoA + H2O (R10782)

Pathways:
Butanoate metabolism (map00650)
Carbon fixation pathways in prokaryotes (map00720)
Metabolic pathways (map01100)
Microbial metabolism in diverse environments (map01120)
Carbon metabolism (map01200)

Modules:
Dicarboxylate-hydroxybutyrate cycle (M00374)
Hydroxypropionate-hydroxybutylate cycle (M00375)

Functional classification:
Enzymes > 4. Lyases > 4.2  Carbon-oxygen lyases > 4.2.1  Hydro-lyases > 4.2.1.120  4-hydroxybutanoyl-CoA dehydratase
Enzymes > 5. Isomerases > 5.3  Intramolecular oxidoreductases > 5.3.3  Transposing C=C bonds > 5.3.3.3  vinylacetyl-CoA Delta-isomerase

The ortholog described above: 4-hydroxybutyryl-CoA dehydratase / vinylacetyl-CoA-Delta-isomerase
KEGG ortholog K14534
Symbol: abfD
EC: 4.2.1.120, 5.3.3.3

Cross-references:
COG: COG2368
GO: 0043721 0050393

References:
Scherf U and Buckel W. Purification and properties of an iron-sulfur and FAD-containing 4-hydroxybutyryl-CoA dehydratase/vinylacetyl-CoA delta 3-delta 2-isomerase from Clostridium aminobutyricum. Eur J Biochem 215:421-9 (1993) PMID:8344309
